Pathway figure: Wnt/Ctnnb1 signaling pathway is involved in self-renewal of leukemic stem cells
Paper: Self-renewal related signaling in myeloid leukemia stem cells. Florian H. Heidel, et al. Int J Hematol. ;94(2):109-117. PMC3339405, F2

Caption: The Wnt/Ctnnb1 signaling pathway is involved in self-renewal of leukemic stem cells. In the absence of Wnt, Ctnnb1 (beta-catenin) associates with an inhibitory complex including axin (axis inhibitor) and APC (adenomatous polyposis coli) and GSK3β (glycogen-synthase kinase 3β). Ctnnb1 is phosphorylated in this complex by CK1 (casein kinase 1) and GSK3β. This phosphorylation leads to its ubiquitylation and degradation by the proteasome. Members of the TCF/LEF transcription factor family are bound in the nucleus by repressors that belong to the GRG (groucho-related gene) family and are therefore inactive. Wnt is known to bind to its receptor (Frizzled), through the cysteine-rich domain of the receptor, and co-receptors such as LRP5 (low-density lipoprotein receptor-related protein 5) or LRP6. Binding of WNT to the receptor complex results in the inactivation of GSK3β by dissheveled. The unphosphorylated version of Ctnnb1 is able to migrate to the nucleus, where it binds TCFs to activate target genes. Prostaglandin signaling has been shown to negatively regulate Wnt-Ctnnb1 via PKA/cAMP signaling in normal and leukemic stem cells
